CPD-17920 (cpd37142) in ModelSEED biochemistry

formula C47H69N6O13PRS, charge -2; SMILES *[NH2+][C@@H](COP(=O)([O-])OCC(C)(C)[C@@H](O)C(=O)NCCC(=O)NCCSC(=O)[C@@H]1CCCN1C(=O)[C@H](Cc1ccccc1)N(C)C(=O)[C@H](Cc1ccccc1)NC(=O)[C@H](C(C)C)N(C)C(=O)C(O)[C@@H](C)CC)C(*)=O

Synonyms: an R-2-hydroxy-3-methylpentanoate-methylvaline-phenylalanine-methylphenylalanine-prolyl-ACP; an R-2-hydroxy-3-methylpentanoate-methylvaline-phenylalanine-methylphenylalanine-prolyl-[acp]; an R-Hmp-MeVal-Phe-MePhe-Pro-ACP; an R-Hmp-MeVal-Phe-MePhe-Pro-[acp]

MetaCyc CPD-17920

Formed in:
- ATP + L-Proline + CPD-17919 <=> PPi + AMP + H+ + CPD-17920 (rxn42121)
Consumed in:
- ATP + (+)-threo-2-amino-3-methylpentanoate + CPD-17920 <=> PPi + AMP + H+ + CPD-17921 (rxn44412)